Complex: Protein geranylgeranyltransferase type-1 complex
Species: Homo sapiens
Database: CORUM
Description: Protein geranylgeranyltransferase type-1 transfers a geranylgeranyl group to the cysteine residue of candidate proteins containing a carboxy-terminal CaaX motif.
Synonyms: FNTA-PGGT1B complex
Functions: protein geranylgeranylation
Drugs: A study indicates that lonafarnib does not inhibit protein geranylgeranyltransferase type-1 (PMID: 16006564).
Cell line: Escherichia coli
Purification: coimmunoprecipitation
Reference: PMID 8106351

Subunits (2):
- FNTA (farnesyltransferase, CAAX box, subunit alpha): Protein farnesyltransferase/geranylgeranyltransferase type-1 subunit alpha
- PGGT1B (protein geranylgeranyltransferase type I subunit beta): Geranylgeranyl transferase type-1 subunit beta
